# STE20-related kinase adapter protein alpha (gene STRADA, UniProt Q7TNZ6, HMDBP14115); also called STRAD alpha, STE20-related adapter protein

Organism: Rattus norvegicus
Specific function: Pseudokinase which, in complex with CAB39/MO25 (CAB39/MO25alpha or CAB39L/MO25beta), binds to and activates STK11/LKB1. Adopts a closed conformation typical of active protein kinases and binds STK11/LKB1 as a pseudosubstrate, promoting conformational change of STK11/LKB1 in an active conformation (By similarity).
Domains: Pkinase (PF00069)

## Pathways
AMPK signaling pathway (map04152); mTOR signaling pathway (map04150)

## Associated metabolites
Pseudosubstrate

## Gene Ontology
Biological process: activation of protein kinase activity; protein export from nucleus; protein phosphorylation; cell cycle
Cellular component: cytoplasm; protein-containing complex; nucleus
Molecular function: protein kinase activator activity; kinase binding; ATP binding; protein-containing complex binding; protein serine/threonine kinase activator activity

## References
PMID 15489334, PMID 14511394